paxalisib
Type: synthetic organic

Targets:
mechanistic target of rapamycin kinase [MTOR] (inhibitor, inhibition; pIC50 7.2; human; PMID 27096040)
phosphatidylinositol-4,5-bisphosphate 3-kinase catalytic subunit alpha [PIK3CA] (inhibitor, inhibition; pIC50 8.7; human; PMID 27096040)